Regulon: GabR regulon
Species: Rhodoferax ferrireducens DSM 15236
Database: RegPrecise 3
Biological process: Gamma-aminobutyrate utilization
Effector: Gamma-aminobutyric acid
Regulator family: GntR/MocR
Regulator locus tag: Rfer_0348
Regulog: GabR - Comamonadaceae
Regulator type: Transcription factor
Size: 7 genes in 1 operons
Method: comparative genomics reconstruction; positions are relative to the first gene's start codon

Regulated operons:
Operon puuD-puuA-gatP-puuO-puuL-puuM-puuN
  Site: AGTGGCAC-(15)-ACCGGCCC-(7)-GAACCAAT at -84 (score 12.4)
  puuD (Rfer_0349): Gamma-glutamyl-gamma-aminobutyrate hydrolase (EC 3.5.1.94)
  puuA (Rfer_0350): Gamma-glutamyl-putrescine synthetase (EC 6.3.1.11)
  gatP (Rfer_0351): Gamma-aminobutyrate transaminase (EC 2.6.1.96)
  puuO (Rfer_0352): Predicted putrescine ABC transporter, periplasmic binding protein
  puuL (Rfer_0353): Predicted putrescine ABC transporter, ATP-binding protein
  puuM (Rfer_0354): Predicted putrescine ABC transporter, permease component
  puuN (Rfer_0355): Predicted putrescine ABC transporter, permease component
